Organism: Homo sapiens
Type: enzyme
EC: 4.1.1.15
Location: Cytoplasm
General function: Involved in carboxy-lyase activity
Specific function: Catalyzes the production of GABA.
Domains: Pyridoxal_deC (PF00282)

## Reactions
reaction R00261 (experimental data)
reaction R00489 (experimental data)
reaction R01682 (experimental data)
reaction R02466 (experimental data)

## Pathways
2-Hydroxyglutric Aciduria (D And L Form) (SMP00136); 4-Hydroxybutyric Aciduria/Succinic Semialdehyde Dehydrogenase Deficiency (SMP00243); Alanine, aspartate and glutamate metabolism (map00250); Aspartate Metabolism (SMP00067); beta-Alanine metabolism (map00410); beta-Alanine metabolism (map00410); Butanoate metabolism (map00650); Canavan Disease (SMP00175); Carnosinuria, carnosinemia (SMP00493); GABA-Transaminase Deficiency (SMP00351); GABAergic synapse (map04727); Glutamate Metabolism (SMP00072); Homocarnosinosis (SMP00385); Hyperinsulinism-Hyperammonemia Syndrome (SMP00339); Hypoacetylaspartia (SMP00192); Succinic semialdehyde dehydrogenase deficiency (SMP00567); Taurine and Hypotaurine Metabolism (SMP00021); Taurine and hypotaurine metabolism (map00430); Type I diabetes mellitus (map04940); Ureidopropionase Deficiency (SMP00492)

## Associated metabolites
Pyridoxal 5'-phosphate; L-Glutamic acid (PMID 17562689, 16769115, 17600364, 16643338, 17445798); beta-Alanine; Ureidosuccinic acid; L-Aspartic acid; gamma-Aminobutyric acid; 3-Sulfinoalanine; Cysteic acid; Taurine; Hypotaurine; Famotidine; Carbon dioxide

## Gene Ontology
Biological process: neurotransmitter biosynthetic process; response to drug; neurotransmitter secretion; glutamate decarboxylation to succinate; protein-pyridoxal-5-phosphate linkage
Cellular component: plasma membrane; clathrin-sculpted gamma-aminobutyric acid transport vesicle membrane
Function: catalytic activity; cofactor binding; binding; lyase activity; carbon-carbon lyase activity; carboxy-lyase activity; pyridoxal phosphate binding
Molecular function: glutamate decarboxylase activity; pyridoxal phosphate binding
Process: amino acid metabolism; metabolic process; metabolism; amino acid and derivative metabolism; cellular metabolic process; organic acid metabolic process; oxoacid metabolic process; carboxylic acid metabolic process; cellular metabolism; physiological process

## References
PMID 15815621, PMID 15489334, PMID 1549570, PMID 8088791, PMID 17384644, PMID 1683462, PMID 1339255, PMID 8507202, PMID 8507203, PMID 10671565, PMID 2039509, PMID 1697032, PMID 15571623

Protein: Glutamate decarboxylase 1 (gene GAD1, UniProt Q99259, HMDBP00703, locus 2q31); also called 67 kDa glutamic acid decarboxylase, GAD-67, Glutamate decarboxylase 67 kDa isoform